Curated chemical-gene interactions, Comparative Toxicogenomics Database
Organism: Sus scrofa

The compound results in decreased activity of protein modified form:
- AGT (PMID 7890486)

Compound: Valsartan (MeSH D000068756)
